Reaction: PMF (MNXM01) [side 1] + beta-D-fructofuranosyl alpha-D-mannopyranoside 6(F)-phosphate (MNXM1914) [side 1] = PMF (MNXM01) [side 2] + beta-D-fructofuranosyl alpha-D-mannopyranoside 6(F)-phosphate (MNXM1914) [side 2]
Mass and charge balanced. Transport between compartments.
Compounds:
- PMF (MNXM01; mnx:PMF), H, charge 1, SMILES [H+]
- beta-D-fructofuranosyl alpha-D-mannopyranoside 6(F)-phosphate (MNXM1914; chebi:58870), C12H21O14P, charge -2, SMILES O=P([O-])([O-])OC[C@H]1O[C@@](CO)(O[C@H]2O[C@H](CO)[C@@H](O)[C@H](O)[C@@H]2O)[C@@H](O)[C@@H]1O

The same reaction in each source database:
- ModelSEED: H+ [outside] + Mannosylfructose 6-phosphate [outside] = H+ [inside] + Mannosylfructose 6-phosphate [inside]

Names: TRANS-RXNAVI-26524.ce.brachyexp.CPD-10683_CPD-10683

Source identifiers: ModelSEED rxn29562
MetaNetX MNXR178849
